Reaction: beta-D-galactose (MNXM112) = H2O (WATER)
Not balanced or not checked.

The same reaction in each source database:
- ModelSEED: H2O = beta D-Galactose

Names: Galactan galactohydrolase; R01105; galactan (1->3)-beta-D-galactosidase; galactan 1,3-beta-galactosidase; galactan 3-beta-D-galactosidase; beta-galactosidase
EC numbers: 3.2.1.145 (galactan 1,3-beta-galactosidase); 3.2.1.23 (beta-galactosidase)
Source identifiers: ModelSEED rxn07043
MetaNetX MNXR135467
